3-Chloroacrylic acid degradation (ec00641)

Organism: Escherichia coli K-12 MG1655
Source: ECMDB

Proteins
Alcohol dehydrogenase, propanol-preferring (adhP, b1478, P39451)

Metabolites
Aldehyde; Hydrogen ion; Ketone; NAD; NADH; Secondary alcohol